Lipoic acid metabolism in an organism that the file does not name
Subsystem of OptFlux repository model iTT548, a genome-scale metabolic model of an organism that the file does not name. It holds 4 reactions and 2 genes.

reaction | equation | compartment | EC | gene rule | PMID
R474: octanoyl-[acp]:sulfur sulfurtransferase | 2 S-Adenosyl-L-methionine (SAM) + 2 Sulfur + Octanoyl-[acp] -> 2 L-Methionine + 2 5'-Deoxyadenosine + Lipoyl-[acp] | cytoplasm | 2.8.1.8 | TTC1747 | -
R477: lipoyl-[acp]:protein N6-lipoyltransferase | Lipoyl-[acp] + Apoprotein -> Protein N6-(lipoyl)lysine + Acyl-carrier protein (ACP) | cytoplasm | 2.3.1.181 | TTC1746 | -
R476: octanoyl-[acp]:protein N6-octanoyltransferase | Octanoyl-[acp] + Apoprotein -> Protein N6-(octanoyl)lysine + Acyl-carrier protein (ACP) | cytoplasm | 2.3.1.181 | TTC1746 | -
R475: protein N6-(octanoyl)lysine:sulfur sulfurtransferase | 2 S-Adenosyl-L-methionine (SAM) + 2 Sulfur + Protein N6-(octanoyl)lysine -> 2 L-Methionine + 2 5'-Deoxyadenosine + Protein N6-(lipoyl)lysine | cytoplasm | 2.8.1.8 | TTC1747 | -

Genes: TTC1747, TTC1746